dTDP-L-Rha biosynthesis, Glc-1P => dTDP-L-Rha
KEGG module M00793
Class: Pathway modules > Glycan metabolism > Nucleotide sugar biosynthesis

Reaction steps
1. D-Glucose 1-phosphate => dTDP-glucose. dTTP + D-Glucose 1-phosphate <=> Diphosphate + dTDP-glucose (R02328, EC 2.7.7.24); catalysed by glucose-1-phosphate thymidylyltransferase (rfbA, rmlA, K00973). Genes: E. coli rfbA, rffH.
2. dTDP-glucose => dTDP-4-oxo-6-deoxy-D-glucose. dTDP-glucose <=> dTDP-4-oxo-6-deoxy-D-glucose + H2O (R06513, EC 4.2.1.46); catalysed by dTDP-glucose 4,6-dehydratase (rfbB, rmlB, K01710). Genes: human TGDS; E. coli rfbB, rffG.
3. dTDP-4-oxo-6-deoxy-D-glucose => dTDP-4-dehydro-beta-L-rhamnose. dTDP-4-oxo-6-deoxy-D-glucose <=> dTDP-4-dehydro-beta-L-rhamnose (R06514, EC 5.1.3.13); catalysed by dTDP-4-dehydrorhamnose 3,5-epimerase (rfbC, rmlC, K01790), dTDP-4-dehydrorhamnose 3,5-epimerase/reductase (rfbCD, rmlCD, K23987). Genes: E. coli rfbC.
4. dTDP-4-dehydro-beta-L-rhamnose => dTDP-L-rhamnose. dTDP-L-rhamnose + NADP+ <=> dTDP-4-dehydro-beta-L-rhamnose + NADPH + H+ (R02777, EC 1.1.1.133); catalysed by dTDP-4-dehydrorhamnose reductase (rfbD, rmlD, K00067), dTDP-4-dehydrorhamnose 3,5-epimerase/reductase (rfbCD, rmlCD, K23987). Genes: E. coli rfbD.

Required orthologs, block by block
1. glucose-1-phosphate thymidylyltransferase (rfbA, rmlA, K00973)
2. dTDP-glucose 4,6-dehydratase (rfbB, rmlB, K01710)
3. [dTDP-4-dehydrorhamnose 3,5-epimerase (rfbC, rmlC, K01790), then dTDP-4-dehydrorhamnose reductase (rfbD, rmlD, K00067)] or dTDP-4-dehydrorhamnose 3,5-epimerase/reductase (rfbCD, rmlCD, K23987)

Logical definition
K00973 K01710 ((K01790 K00067),K23987)

Organisms with the complete set
  6012 genomes: Bacteria 5817, Archaea 195
  Including Escherichia coli K-12 MG1655, Bacillus subtilis subsp. subtilis 168

Pathways
  Streptomycin biosynthesis (map00521)
  Polyketide sugar unit biosynthesis (map00523)
  O-Antigen nucleotide sugar biosynthesis (map00541)
  Metabolic pathways (map01100)
  Biosynthesis of secondary metabolites (map01110)
  Biosynthesis of nucleotide sugars (map01250)

Reaction modules
  RM036  Epimerization and reduction in deoxysugar biosynthesis

References
  Li Q and Reeves PR. Genetic variation of dTDP-L-rhamnose pathway genes in Salmonella enterica. Microbiology (Reading) 146 ( Pt 9):2291-2307 (2000) doi:10.1099/00221287-146-9-2291
